Isl1 (MGI:MGI:101791)
Organism: Mus musculus
Type: Gene Ontology causal activity model

Annotated activities:
- Isl1 has DNA binding [direct assay: PMID 19620969]
- Isl1 has DNA-binding transcription activator activity, RNA polymerase II-specific [direct assay: PMID 15659653]
- Isl1 has chromatin binding; input Isl2; occurs in retina [direct assay: PMID 18434421]
- Isl1 has chromatin binding; input Pou4f2; occurs in retina [direct assay: PMID 18434421]
- Isl1 has chromatin binding; input Pou4f1; occurs in retina [direct assay: PMID 18434421]
- Isl1 has chromatin binding [direct assay: PMID 19620969]
- Isl1 has chromatin binding; input Neurod4; input enhancer [direct assay: PMID 21734270]
- Isl1 has chromatin binding; input Shh; occurs in retina [direct assay: PMID 18434421]
- Isl1 acts causally upstream of or within positive regulation of transcription by RNA polymerase II (occurs in cardiac muscle cell) [direct assay: PMID 22343712]
- Isl1 acts causally upstream of or within retinal ganglion cell axon guidance (occurs in retinal ganglion cell; occurs in diencephalon) [mutant phenotype: PMID 18434421]
- Isl1 acts causally upstream of or within positive regulation of DNA binding [direct assay: PMID 15659653]
- Isl1 acts causally upstream of or within cardiac cell fate determination (occurs in embryo) [mutant phenotype: PMID 19620969]
- Isl1 acts causally upstream of or within pituitary gland development (results in development of Rathke's pouch) [mutant phenotype: PMID 9806931]
- Isl1 acts causally upstream of or within neuron differentiation (occurs in forebrain; results in acquisition of features of cholinergic neuron) [mutant phenotype: PMID 18367596]
- Isl1 acts causally upstream of or within neuron differentiation (occurs in retina; results in acquisition of features of retinal ganglion cell) [genetic interaction: PMID 18434416]
- Isl1 acts causally upstream of or within positive regulation of transcription by RNA polymerase II [direct assay: PMID 19620969]
- Isl1 acts causally upstream of or within positive regulation of tyrosine phosphorylation of STAT protein [direct assay: PMID 15659653]
- Isl1 acts causally upstream of or within mesenchymal cell differentiation (occurs in pancreas primordium; results in acquisition of features of mesenchymal stem cell) [mutant phenotype: PMID 9000074]
- Isl1 acts causally upstream of or within negative regulation of neuron differentiation (occurs in spinal cord) [genetic interaction: PMID 14766174]
- Isl1 acts causally upstream of or within peripheral nervous system neuron development (results in development of sensory neuron of dorsal root ganglion) [genetic interaction: PMID 21734270]
- Isl1 acts causally upstream of or within negative regulation of canonical Wnt signaling pathway [genetic interaction: PMID 19620969]
- Isl1 acts causally upstream of or within visceral motor neuron differentiation (occurs in spinal cord; results in acquisition of features of motor neuron) [genetic interaction: PMID 14766174]
- Isl1 acts causally upstream of or within neuron differentiation (results in acquisition of features of cholinergic neuron) [mutant phenotype: PMID 18367596]
- Isl1 acts causally upstream of or within heart development (results in development of primitive ventricle) [mutant phenotype: PMID 14667410]
- Isl1 acts causally upstream of or within heart morphogenesis [genetic interaction: PMID 16687132]
- Isl1 acts causally upstream of or within cardiac muscle cell myoblast differentiation (occurs in embryo) [mutant phenotype: PMID 19620969]
- Isl1 acts causally upstream of or within neuron fate commitment (results in commitment to motor neuron) [genetic interaction: PMID 14766174]
- Isl1 acts causally upstream of or within pancreas development (results in development of pancreas primordium) [mutant phenotype: PMID 9000074]
- Isl1 acts causally upstream of or within regulation of gene expression [mutant phenotype: PMID 19666821]
- Isl1 acts causally upstream of or within regulation of secondary heart field cardioblast proliferation (occurs in embryo) [mutant phenotype: PMID 19620969]
- Isl1 acts causally upstream of or within positive regulation of transcription by RNA polymerase II (input Pou4f1) [genetic interaction: PMID 18434421]
- Isl1 acts causally upstream of or within neural crest cell migration [genetic interaction: PMID 16687132]
- Isl1 acts causally upstream of or within heart development (results in development of outflow tract) [mutant phenotype: PMID 14667410]
- Isl1 acts causally upstream of or within positive regulation of cell population proliferation [direct assay: PMID 15659653]
- Isl1 acts causally upstream of or within spinal cord motor neuron differentiation (occurs in future spinal cord; results in acquisition of features of motor neuron) [mutant phenotype: PMID 8565076]
- Isl1 acts causally upstream of or within heart development (results in development of common atrial chamber) [mutant phenotype: PMID 14667410]
- Isl1 acts causally upstream of or within neuron differentiation (occurs in future hindbrain; results in acquisition of features of motor neuron) [mutant phenotype: PMID 8565076]
- Isl1 acts causally upstream of or within spinal cord motor neuron cell fate specification (occurs in future spinal cord) [genetic interaction: PMID 19666821]
- Isl1 has protein binding; input Jak1 [physical interaction: PMID 15659653]
- Isl1 has protein binding; input Ldb1 [physical interaction: PMID 19666821]
- Isl1 has protein binding; input Stat3 [physical interaction: PMID 15659653]
- Isl1 has protein binding; input Mlip; occurs in cardiac muscle cell [physical interaction: PMID 22343712]
- Isl1 has protein binding [phage display: PMID 9192866]
- Isl1 has protein binding; input Rlim [physical interaction: PMID 10431247]
Other statements:
- Isl1 (located in nucleus (part of ameloblast)) [direct assay: PMID 12900460]
- Isl1 (located in nucleus (part of future spinal cord)) [direct assay: PMID 10536059]
- Isl1 (located in nucleus (part of motor neuron)) [direct assay: PMID 15659653]
- Isl1 (located in nucleus (part of retinal ganglion cell; part of retina)) [direct assay: PMID 18434421]
- Isl1 (located in nucleus (part of spinal cord)) [direct assay: PMID 10536059]
- Isl1 (located in nucleus (part of type B pancreatic cell; part of pancreas)) [direct assay: PMID 14702043]
- Isl1 (located in nucleus) [direct assay: PMID 17928203]